Pathway figure: Signaling pathway by which TGFB1 increases DNMT1 and DNMT3a
Paper: Transforming Growth Factor-β1 Increases DNA Methyltransferase 1 and 3a Expression through Distinct Post-transcriptional Mechanisms in Lung Fibroblasts . Hailey B. Koh, et al. J Biol Chem. 2016 Sep 9;291(37):19287-19298. PMC5016670, F10
Text mining of the figure suggests these Homo sapiens genes: TGFBR3, DNMT3A, GSK3B, DNMT1

Caption: Schematic diagram of the signaling pathway by which TGF-β1 increases DNMT1 and DNMT3a. TGF-β1 signals through FAK, PI3K/Akt, and mTORC1 to increase protein translation of DNMT3a. Through the same signaling pathway, TGF-β1 phosphorylates and inactivates GSK-3β, which results in decreased DNMT1 ubiquitination and degradation. This results in an overall increase in DNMT1 expression.
